MNXR199402: reaction in the MetaNetX namespace

Reaction: GDP (MNXM1103285) + beta-L-Fuc-(1->3)-alpha-D-GlcNAc-PP-Und (MNXM1559538) + H(+) (MNXM1) = N-acetyl-alpha-D-glucosaminyl-di-trans,octa-cis-undecaprenyl diphosphate (MNXM1363754) + GDP-beta-L-fucose (MNXM1364176)
Mass and charge balanced.
EC numbers: 2.4.1

The same reaction in each source database:
- MetaCyc RXN-22579: GDP-beta-L-fucose + alpha-D-GlcNAc-PP-Und => beta-L-Fuc-(1->3)-alpha-D-GlcNAc-PP-Und + GDP + H+
